EC 4.4.1.2: homocysteine desulfhydrase (BRENDA)
KEGG pathways: Sulfur metabolism
MetaCyc pathways: L-isoleucine biosynthesis I (from threonine); L-methionine degradation II; L-threonine degradation I; hydrogen sulfide biosynthesis II (mammalian); hypoglycin biosynthesis

Protein in Aspergillus fumigatus: studied in [El-Sayed 2013]
Natural substrates and products in Aspergillus fumigatus: L-homocysteine + H2O -> hydrogen sulfide + NH3 + 2-oxobutanoate [El-Sayed 2013]
Substrates and products in Aspergillus fumigatus: glycine + H2O -> ? (26.3% of the oxo-acid release activity compared to L-homocysteine as substrate) [El-Sayed 2013]; L-alanine + H2O -> ? (32.1% of the oxo-acid release activity compared to L-homocysteine as substrate) [El-Sayed 2013]; L-asparagine + H2O -> ? (33.3% of the oxo-acid release activity compared to L-homocysteine as substrate) [El-Sayed 2013]; L-cysteine + H2O -> 2-oxopropanoate + NH3 + ? (43.3% of the oxo-acid release activity compared to L-homocysteine as substrate) [El-Sayed 2013]; L-cystine + H2O -> ? (16.2% of the oxo-acid release activity compared to L-homocysteine as substrate) [El-Sayed 2013]; L-lysine + H2O -> ? (27.1% of the oxo-acid release activity compared to L-homocysteine as substrate) [El-Sayed 2013]; L-methionine + H2O -> 2-oxobutanoate + NH3 + ? (90% of the oxo-acid release compared to L-homocysteine as substrate) [El-Sayed 2013]
Activators (+) in Aspergillus fumigatus: pyridoxal 5'-phosphate [El-Sayed 2013]
Inhibitors (-) in Aspergillus fumigatus: dithiothreitol (10 mM, 86% loss of activity) [El-Sayed 2013]; Hg2+ (10 mM, 95% loss of activity) [El-Sayed 2013]; hydroxylamine (10 mM, 89% loss of activity) [El-Sayed 2013]; KCl (10 mM, 11% loss of activity) [El-Sayed 2013]; no inhibition by EDTA [El-Sayed 2013]; SDS (10 mM, 78% loss of activity) [El-Sayed 2013]; Tween 80 (1 mM, about 40% loss of activity) [El-Sayed 2013]
KM in Aspergillus fumigatus: 2.46 mM for L-homocysteine (pH 7.0, 35°C) [El-Sayed 2013]; 4.1 mM for L-methionine (pH 7.0, 35°C) [El-Sayed 2013]; 4.9 mM for L-cysteine (pH 7.0, 35°C) [El-Sayed 2013]
kcat in Aspergillus fumigatus: 0.00077 s-1 for L-cysteine (pH 7.0, 35°C) [El-Sayed 2013]; 0.00097 s-1 for L-methionine (pH 7.0, 35°C) [El-Sayed 2013]; 0.00139 s-1 for L-homocysteine (pH 7.0, 35°C) [El-Sayed 2013]
Specific activity in Aspergillus fumigatus: 8.48 µmol/min/mg (pH 7.0, 35°C, solid state fermentation, purified enzyme) [El-Sayed 2013]; 16.6 µmol/min/mg (pH 7.0, 35°C, submerged fermentation, purified enzyme) [El-Sayed 2013]
Localisation in Aspergillus fumigatus: extracellular [El-Sayed 2013]
Variants in Aspergillus fumigatus: up (induction of the enzyme is mainly sulfur amino-acid-dependent, especially methionine and homocysteine. The induction of the enzyme in response to various amino acids is evaluated, and the results reveal that sulfur-containing amino acids strongly induce Hcy gamma-lyase production by the isolate when compared with other amino acids. The maximum enzyme productivity is detected in the presence of methionine (1.8 U/mg), homocysteine (1.2 U/mg), cysteine (1.23 U/mg), and asparagine (1.2 U/mg). Some enzyme activity is also detected when using various non-sulfur amino acids as substrates, such as glutamine, alanine, and phenylalanine, indicating the multifunctional deaminating catalytic activity of the crude enzyme. The lowest enzyme activity is detected in the presence of tyrosine and lysine) [El-Sayed 2013]; up (the influence of different carbon sources (0.05-0.2%) on the enzyme is assessed when using 100 mM L-methionine as the substrate. From the data, the highest enzyme yield is obtained with 0.15% sucrose (2.54 U/mg), followed by glucose (2.18 U/mg), representing about 1.42- and 1.2-fold increments, respectively, over the control (1.8 U/mg). The enzyme productivity increases about 12.7fold when using 0.15% sucrose over a carbon-free medium) [El-Sayed 2013]
Subunits in Aspergillus fumigatus: x * 50000, SDS-PAGE [El-Sayed 2013]
Molecular weight in Aspergillus fumigatus: 50000 Da (x * 50000, SDS-PAGE) [El-Sayed 2013]
pH optimum in Aspergillus fumigatus: 7.8 [El-Sayed 2013]
Temperature optimum in Aspergillus fumigatus: 37-40 °C [El-Sayed 2013]
pI in Aspergillus fumigatus: 5 (isoelectric focusing, detected by pH precipitation with no glycosyl residues) [El-Sayed 2013]
pH stability in Aspergillus fumigatus: 3 (4°C, 2 h, 50% reduction in enzyme activity) [El-Sayed 2013]; 6.5-7.8 (maximal structural and catalytic stability within the pH-range 6.5-7.8) [El-Sayed 2013]; 10.4 (4°C, 2 h, 20% reduction in enzyme activity) [El-Sayed 2013]
Thermal stability in Aspergillus fumigatus: 30 °C (T1/2: 18.1 h, at 30°C) [El-Sayed 2013]; 35 °C (T1/2: 9.9 h, at 30°C) [El-Sayed 2013]; 40 °C (stable below, T1/2: 5.9 h, at 30°C) [El-Sayed 2013]; 50 °C (T1/2: 3.3 h, at 30°C) [El-Sayed 2013]; 60 °C (T1/2: 1.9 h, at 30°C) [El-Sayed 2013]; 70 °C (Tm-value is 70.1°C. Retention of about 50% of its initial activity when heated for 60 min at 70.1°C) [El-Sayed 2013]
Application in Aspergillus fumigatus: medicine (the enzyme displays a strong affinity to homocysteine, followed by methionine and cysteine when compared with non-S amino acids, confirming its potency against homocysteinuria related diseases, and as an anti-cardiovascular agent and a specific biosensor for homocysteinuria) [El-Sayed 2013]
Names used in Aspergillus fumigatus: Hyc gamma-lyase [El-Sayed 2013]

Protein in Trichomonas vaginalis: studied in [Thong 1987, Thong 1985]
Substrates and products in Trichomonas vaginalis: L-homocysteine + H2O -> H2S + NH3 + 2-oxobutanoate [Thong 1987, Thong 1985]
Inhibitors (-) in Trichomonas vaginalis: 2,2'-dithiodiethylanol [Thong 1987]; 2,4-Dichlorophenol [Thong 1987]; bithionol [Thong 1987]; Dichlorophene [Thong 1987]; DL-propargylglycine [Thong 1987, Thong 1985]; Hexachlorophene [Thong 1987]; DL-Penicillamine [Thong 1985]; hydroxylamine [Thong 1985]; L-Cycloserine [Thong 1985]
KM in Trichomonas vaginalis: 0.549 mM for homocysteine [Thong 1987]
pH optimum in Trichomonas vaginalis: 7.5 [Thong 1985]

Protein in Aspergillus fumigatus ASH JX006238: studied in [El-Sayed 2013]
Natural substrates and products in Aspergillus fumigatus ASH JX006238: L-homocysteine + H2O -> hydrogen sulfide + NH3 + 2-oxobutanoate [El-Sayed 2013]
Substrates and products in Aspergillus fumigatus ASH JX006238: glycine + H2O -> ? (26.3% of the oxo-acid release activity compared to L-homocysteine as substrate) [El-Sayed 2013]; L-alanine + H2O -> ? (32.1% of the oxo-acid release activity compared to L-homocysteine as substrate) [El-Sayed 2013]; L-asparagine + H2O -> ? (33.3% of the oxo-acid release activity compared to L-homocysteine as substrate) [El-Sayed 2013]; L-cystine + H2O -> ? (16.2% of the oxo-acid release activity compared to L-homocysteine as substrate) [El-Sayed 2013]

Protein in Pentatrichomonas hominis: studied in [Thong 1987]
Substrates and products in Pentatrichomonas hominis: L-homocysteine + H2O -> H2S + NH3 + 2-oxobutanoate [Thong 1987]

Protein in Trichomonas batrachorum: weak [Thong 1985]
Substrates and products in Trichomonas batrachorum: L-homocysteine + H2O -> H2S + NH3 + 2-oxobutanoate [Thong 1985]

Protein in Morganella morganii: studied in [Kallio 1951]
Substrates and products in Morganella morganii: L-homocysteine + H2O -> H2S + NH3 + 2-oxobutanoate [Kallio 1951]

Protein in no activity in Trichomitus batrachorum: studied in [Thong 1987]

Protein in no activity in Trichomonas foetus: studied in [Thong 1987, Thong 1985]

Protein in no activity in Crithidia fasciculata / no activity in Entamoeba histolytica / no activity in Escherichia coli / no activity in Herpetomonas muscarum / no activity in Leishmania tarentolae / no activity in Tetrahymena pyriformis: studied in [Thong 1985]

Protein in no activity in Leishmania mexicana mexicana: amastigotes and promastigotes [Thong 1985]

Protein in no activity in mouse: liver [Thong 1985]

References:
[Thong 1987] Thong, K.W.; Coombs, G.H. Trichomonas species: homocysteine desulphurase and serine sulphydrase activities (1987), Exp. Parasitol., 63, 143-151.
[Thong 1985] Thong, K.W.; Coombs, G.H. Homocysteine desulphurase activity in trichomonads (1985), IRCS Med. Sci. Libr. Compend., 13, 493-494.
[Kallio 1951] Kallio, R.E. Function of pyridoxal phosphate in desulfhydrase system of Proteus morganii (1951), J. Biol. Chem., 192, 371-377.
[El-Sayed 2013] El-Sayed, A.S.; Khalaf, S.A.; Aziz, H.A. Characterization of homocysteine gamma-lyase from submerged and solid cultures of Aspergillus fumigatus ASH (JX006238) (2013), J. Microbiol. Biotechnol., 23, 499-510.